Can Metformin Exert as an Active Drug on Endothelial Dysfunction in Diabetic Subjects?
Can Metformin Exert as an Active Drug on Endothelial Dysfunction in Diabetic Subjects?. Teresa Salvatore, et al. Biomedicines. 2021 Jan;9(1):3. PMC7822116, F3

Schematic picture of the mechanisms by which metformin exerts a protective action against oxidative stress and endothelial dysfunction (direct arrows indicate the direction of the pathway, whilst blocked arrows stands for inhibition of that specific pathway. Double arrow stands instead for a bidirectional reaction).

Candidate Homo sapiens genes, from OCR of the figure and alias matching: SOD1, GPX1, SIRT3, PON1
Candidate Mus musculus genes, from OCR of the figure and alias matching: Sod1, Gpx1, Sirt3, Pon1
